Pathway figure: Pathological mechanisms of TIA1 in ALS, AD, MS, and ischemic stroke
Paper: Expression Patterns of T-Cell Intracellular Antigen 1 in Neurodegenerative Disorders and Stroke. Jiaqi Han, et al. Int J Mol Sci. 2026 Mar;27(5). PMC12986353, F2
Automatic matches of the figure's words to Homo sapiens gene names (unchecked): TIA1, DDX3X, NLRP3

Caption: Schematic diagram of the pathological mechanisms of TIA1 in ALS, AD, MS, and ischemic stroke. In this schematic, arrows represent the progression of pathological mechanisms or the upregulation/downregulation of cellular components. In amyotrophic lateral sclerosis (ALS), where neurons are shown in green, TIA1 mutations (in dark red) enhance phase separation, leading to aberrant stress granules (in yellow) and disrupted RNA metabolism. In Alzheimer’s disease (AD), tau protein P301L mutant (in brown) binds to TIA1 (indicated by a plus sign), affecting stress granule assembly and clearance, accompanied by mTORC1 activation (in purple) and reduced autophagosomes (in gray). In multiple sclerosis (MS), the IL-31RA/PI3K-AKT pathway (inhibition indicated by a minus sign) regulates autophagy (phagocytosis in light brown) and activation of the NF-κB pathway (indicated by a plus sign) which regulates inflammation (in red), contributing to demyelination. In ischemic stroke, ischemia/hypoxia induces nucleocytoplasmic translocation of TIA1 and formation of stress granules (yellow), which sequester key factors such as DDX3X (in purple) and are associated with NLRP3 (in magenta). Across these conditions, stress granules dynamics modulate cellular stress responses and survival. A red cross symbol is used throughout to indicate inhibition
